Causal activity model. Organism: Caenorhabditis elegans.

1. proton channel activity, enabled by otpl-4 [sequence similarity: PMID 29371428]
   occurs in: plasma membrane [PMID 29371428]
   part of: proton transmembrane transport [PMID 29371428]

Gene products: otpl-4

Model: C. elegans otpl-4